Text mining of the figure suggests these Homo sapiens genes: ENO1, AKR1C2, BMPR2

Caption: Influence of dark-induced senescence on the expression of the genes involved in the PAO/phyllobilin pathway. Heat maps represent log2 (FC) of gene expression in each of the four studied lines during dark-induced senescence, as indicated in the inset box. Genes/enzymes: CAO, chlorophyll a oxygenase; CHLG, chlorophyll synthase; HCAR, 7-hydroxymethyl chlorophyll a reductase; NOL, NYC1-like; NYC1, nonyellow coloring1 (chlorophyll b reductase); RCCR, RCC reductase; TIC55, translocon at the inner chloroplast envelope55. Phyllobilins: DNCC, dioxobilin-type NCC; NCC, nonfluorescent chlorophyll catabolite; pFCC, primary fluorescent chlorophyll catabolite. WT, wild type.
Paper: Pheophorbide a May Regulate Jasmonate Signaling during Dark-Induced Senescence. Sylvain Aubry, et al. Plant Physiol. 2020 Feb;182(2):776-791. PMC6997679, F3
Pathway figure: Influence of dark-induced senescence on the expression of the genes involved in the PAO/phyllobilin pathway
